A drug

[Properties]
- Formula: C17H25NO4
- Exact mass: 307.1784
- Mol weight: 307.3847

[Efficacy]
- Vasodilator (peripheral)

Name of this drug: Buflomedil (INN)
KEGG drug D07176

[Classification]
- Anatomical Therapeutic Chemical (ATC) classification > C CARDIOVASCULAR SYSTEM > C04 PERIPHERAL VASODILATORS > C04A PERIPHERAL VASODILATORS > C04AX Other peripheral vasodilators > C04AX20 Buflomedil

[Comment]
- ATC code: C04AX20
- Chemical structure group: DG00289

[Cross-references]
- CAS: 55837-25-7
- PubChem: 51091514
- LigandBox: D07176
- NIKKAJI: J11.045K
